# N-Carbamoyl-L-amino acid
KEGG compound C11529
Also called: N-Carbamoyl-L-2-amino acid

Properties
Formula: C3H5N2O3R

Reactions
N-Carbamoyl-L-amino acid + H2O <=> L-Amino acid + Ammonia + CO2 (R05782, EC 3.5.1.87)

Comment
Generic compound in reaction hierarchy

Cross-references
PubChem: 13696
ChEBI: 51353
